SNORD17 (Homo sapiens): relations recorded in Comparative Toxicogenomics Database
Gene-to-gene relations here were derived automatically, often by joining two papers through a shared chemical. They need not mean that one gene acts on the other.

SNORD17 has its expression controlled by NAT10 [PMID 35877022].
SNORD17 is affected by Lactic Acid [PMID 30851411]; benzo[a]pyrene [PMID 27901495]; cisplatin [PMID 27392435]; doxorubicin [PMID 29803840]; valproic acid [PMID 29154799]; versicolorin A [PMID 32106047].